Equation: [L-4-(L-arginin-2-N-yl)aspartate](n) + L-aspartate + ATP = [L-4-(L-arginin-2-N-yl)aspartate](n)-L-aspartate + ADP + phosphate + H(+)
Left side:
- [L-4-(L-arginin-2-N-yl)aspartate](n): POLYMER:13728; formula C20H36N10O9(C10H17N5O4)n-2, charge (0)(0)n-2; polymer of CHEBI:137986
- L-aspartate [L-aspartate(1−)]: CHEBI:29991; formula C4H6NO4, charge -1; SMILES [NH3+][C@@H](CC(=O)[O-])C(=O)[O-]
- ATP [ATP(4−)]: CHEBI:30616; formula C10H12N5O13P3, charge -4; SMILES Nc1ncnc2c1ncn2[C@@H]1O[C@H](COP(=O)([O-])OP(=O)([O-])OP(=O)([O-])[O-])[C@@H](O)[C@H]1O
Right side:
- [L-4-(L-arginin-2-N-yl)aspartate](n)-L-aspartate: POLYMER:13733; formula C24H40N11O12(C10H17N5O4)n-2, charge (-1)(0)n-2; polymer of CHEBI:137990
- ADP [ADP(3−)]: CHEBI:456216; formula C10H12N5O10P2, charge -3; SMILES Nc1ncnc2c1ncn2[C@@H]1O[C@H](COP(=O)([O-])OP(=O)([O-])[O-])[C@@H](O)[C@H]1O
- phosphate [hydrogenphosphate]: CHEBI:43474; formula HO4P, charge -2; SMILES O=P([O-])([O-])O
- H(+) [hydron]: CHEBI:15378; formula H, charge 1; SMILES [H+]
Status: approved, chemically balanced.

Enzymes curated in Swiss-Prot (5 proteins, 5 organisms):
- Geminocystis herdmanii (strain PCC 6308) (Synechocystis sp. (strain PCC 6308)): cphA (P56947; experimental; PMID:11319097)
- Crocosphaera subtropica (strain ATCC 51142 / BH68) (Cyanothece sp. (strain ATCC 51142)): cphA (Q9KGY4)
- Nostoc sp. (strain PCC 7120 / SAG 25.82 / UTEX 2576): cphA (P58572)
- Synechocystis sp. (strain ATCC 27184 / PCC 6803 / Kazusa): cphA (P73833)
- Trichormus variabilis (strain ATCC 29413 / PCC 7937) (Anabaena variabilis): cphA (O86109)

Literature: PMID:12132696, PMID:11131019, PMID:6767688, PMID:9652408, PMID:10951215, PMID:11319097

Enzyme classification: EC 6.3.2.29, cyanophycin synthase (L-aspartate-adding)
Gene Ontology function: GO:0071160 cyanophycin synthetase activity (L-aspartate-adding)
Cross-references: MetaCyc 6.3.2.29-RXN; KEGG R09592
Rhea entry RHEA:13277.
